Organism: Homo sapiens

Receptors in cell-cell communication lists:
1. AR (Androgen receptor): listed by OmniPath ligrecextra

Ligand: SRD5A3
Protein name: Polyprenal reductase